MRX double-strand break repair complex
Organism: Saccharomyces cerevisiae S288C
Complex Portal accession: CPX-1872
Also called: Mre11 complex; MRE11/RAD50/XRS2 complex; MRE11-RAD50-XRS2 meiotic recombination initiation complex
Assembly: Heterohexamer

Endo- and exonuclease complex that plays a central role in double-strand break (DSB) repair, DNA recombination, maintenance of telomere integrity and meiosis via non-homologous end joining and homologous recombination.. The complex possesses both single-strand endonuclease activity and double-strand-specific 3'-5' exonuclease activity, which are provided by MRE11. Mre11 and Rad50 form an ATP-regulated nuclease that senses DSBs and tethers DNA via long Rad50 coiled-coil domains. Required for the formation of the DSB catalysed by the transesterase SPO11 (P23179) protein and subsequently removes covalently attached Spo11 from the 5' extremity of the breaks through its nuclease activity, to allow further break resection. The MRX complex also plays a role during meiosis in bridging DNA molecules together and in sensing SPO11 DSB and activating the DNA damage checkpoint. Clips double-stranded DNA in the vicinity of protein-blocked DNA ends.

Gene Ontology: ATP hydrolysis activity (GO:0016887); double-stranded DNA binding (GO:0003690); endodeoxyribonuclease activity (GO:0004520); nucleus (GO:0005634); double-strand break repair (GO:0006302); meiotic DNA double-strand break formation (GO:0042138); Mre11 complex (GO:0030870); single-stranded DNA 3'-5' exodeoxyribonuclease activity (GO:0008310)

Components:
- manganese(2+) (CHEBI:29035), 4 copies
- zinc(2+) (CHEBI:29105), 1 copy
- RAD50 (DNA repair protein RAD50, UniProt P12753), 2 copies
- MRE11 (Double-strand break repair protein MRE11, UniProt P32829), 2 copies
- XRS2 (DNA repair protein XRS2, UniProt P33301)

EC: 3.1, 3.6
Rhea reactions: RHEA:13065
Evidence: physical interaction evidence used in manual assertion (ECO:0000353); intact:EBI-2794721
References: PMID 31231660, PMID 17674145